Text mining of the figure suggests these Homo sapiens genes: G6PD, TSC2, TSC1, PTEN, TIGAR, MTOR, LDHA, PDK1

Caption: HIF-1α serves as a key activator of glycolysis through the induction of GLUTs and many glycolytic enzymes. The receptor tyrosine kinases (RTKs)-mediated PI3K-Akt-mTOR signaling pathway plays a pivotal role in the metabolic switch to aerobic glycolysis in tumor cells via the activation of HIF-1α, NFκB and c-Myc, and the subsequent expression of glycolytic enzymes. Some oncogenes and tumor suppressors such as Ras and p53 are involved in the regulation of the Warburg effect.
Paper: The sweet trap in tumors: aerobic glycolysis and potential targets for therapy. Li Yu, et al. Oncotarget. 2016 Jun 21;7(25):38908-38926. PMC5122440, F2
Pathway figure: Sweet trap in tumors: aerobic glycolysis and potential targets for therapy
